Possible Homo sapiens genes, matched automatically to the figure's text: WEE1, CDK4, DES

Caption: Pathways affected by the combined selected kinase inhibitors in BRAF mutant melanoma cells. Scheme summarizing the effects of cell cycle-influencing proteins targeted by the identified kinase inhibitors (black boxes). The pathway on the right (grey background) represents mitogenic factor-induced or mutated BRAF-induced entry into the cell cycle, while the left box (blue background) depicts players involved in progression through the different checkpoints and phases of the cell cycle. cdc25: cell division cycle 25
Paper: Kinase inhibitor library screening identifies synergistic drug combinations effective in sensitive and resistant melanoma cells. Christiane Margue, et al. J Exp Clin Cancer Res. 2019;38:56. PMC6364417, F7
Pathway figure: Pathways affected by the combined selected kinase inhibitors in BRAF mutant melanoma cells
